EC 1.1.1.267: 1-deoxy-D-xylulose-5-phosphate reductoisomerase (BRENDA) (part 6 of 7)
Reaction: 2-C-methyl-D-erythritol 4-phosphate + NADP+ = 1-deoxy-D-xylulose 5-phosphate + NADPH + H+

Protein in Populus trichocarpa: A0A2K1XJL6 (cv. Nanlin895) [Xu 2019]
Natural substrates and products in Populus trichocarpa: 1-deoxy-D-xylulose 5-phosphate + NADPH + H+ -> 2-C-methyl-D-erythritol 4-phosphate + NADP+ [Xu 2019]
Substrates and products in Populus trichocarpa: product identification by mass spectrometry (HPLC-MS) [Xu 2019]
Cofactors in Populus trichocarpa: NADP+ [Xu 2019]; NADPH [Xu 2019]
Metals and ions in Populus trichocarpa: Mg2+ (required) [Xu 2019]
Function in Populus trichocarpa: malfunction (overexpression of PtDXR in transgenic poplars improves tolerance to abiotic and biotic stresses. Increased transcript levels of PtDXR alter the response to Septotinia populiperda. The spread and extent of pathogens in the wild-type plants are faster and greater than in the transgenic lines, based on analysis of the length and width of the largest pathogenic region) [Xu 2019]; metabolism (1-deoxy-D-xylulose-5-phosphate synthase (DXS) and 1-deoxy-D-xylulose-5-phosphate reductoisomerase (DXR) are key enzymes in terpenoid biosynthesis. The first two rate-limiting enzymes in the plastid-located 2-C-methyl-D-erythritol-4-phosphate (MEP) pathway are 1-deoxy-D-xylulose-5-phosphate synthase (DXS) and 1-deoxy-D-xylulose-5-phosphate reductoisomerase (DXR). The first major step involves DXS-dependent catalysis of pyruvate and D-glyceraldehyde-3-phosphate to form 1-deoxy-D-xylulose-5-phosphate (DXP). The second step is catalyzed by DXR and generates MEP, followed by several enzymatic reactions to produce precursors of IPP and DMAPP. DXS catalyzes the formation of 1-deoxy-D-xylulose 5-phosphate (DXP) from pyruvate and D-glyceraldehyde-3-phosphate. DXR catalyzes the formation of 2-C-methyl-D-erythritol 4-phosphate (MEP) from DXP) [Xu 2019]; physiological function (PtDXR encodes a functional protein, and widely participates in plant growth and development, stress physiological process) [Xu 2019]
Expression in Populus trichocarpa: up-regulated (elicitor treatments such as abscisic acid, NaCl, PEG6000, H2O2, and cold stress show that PtDXR is an elicitor-responsive gene. PtDXR does not exhibit diurnal changes. Overexpression of PtDXR in transgenic poplars improves tolerance to abiotic and biotic stresses. PtDXR expression is increased under the abiotic stress treatments. Treatment with 100 mM abscisic acid (ABA) for 12 h results in a transcript level of PtDXR approximately 20fold greater than the control level. Following treatment with 10% PEG 6000, the highest expression of PtDXR is evident on day 5, while with 4°C cold stress, expression levels are approximately 30fold above the control levels. The expression of PtDXR declines during the first 3 h and then increased, reaching the highest level at 24 h of 2 mM H2O2 treatment. For the abiotic stresses, 200 mM NaCl shows the greatest effect, with an approximately 60fold increase in PtDXR expression at 48 h) [Xu 2019]
Source tissue in Populus trichocarpa: leaf (mature and young) [Xu 2019]; tissue expression pattern of enzyme DXR, overview [Xu 2019]; petiole [Xu 2019]; root [Xu 2019]; seedling (3-month-old seedlings) [Xu 2019]; stem (upper and lower parts) [Xu 2019]
Variants in Populus trichocarpa: recombinant overexpression of PtDXR in transgenic poplars improves tolerance to abiotic and biotic stresses. Overexpression of PtDXR increases plant tolerance to salt stress, the phenotype, RWC, SOD and POD activities. Increased transcript levels of PtDXR increase in response to Septotinia populiperda, the spread and extent of pathogens in the wild-type plants are faster and greater than in the transgenic lines, based on analysis of the length and width of the largest pathogenic region, phenotype overview [Xu 2019]
Subunits in Populus trichocarpa: x * 51800, recombinant His6-tagged enzyme, SDS-PAGE [Xu 2019]; a putative conserved cleavage site in the DXR motif is located at the N-terminus of PtDXR, and the NADPH-binding domains are involved in the transformation of 1-deoxy-D-xylulose-5-phosphate (DXP) to 2-C-methyl-D-erythritol 4-phosphate (MEP). Predicted tertiary structures of PtDXR, overview [Xu 2019]
Cloning in Populus trichocarpa: gene DXR, DNA and amino acid sequence determination and analysis, recombinant expression of His6-tagged enzyme in Escherichia coli strain BL21(DE3), recombinant overexpression in Populus trichocarpa using the transfection method via Agrobacterium tumefaciens strain EHA105 transfecting young leaves and petioles of the Nanlin895 poplar, quantitative reverse transcription PCR enzyme expression analysis, the PtDXR gene is stably integrated into the genomes of the R1-1, R2-4, R3-1, R4-7, R5-3, R6-1, R7-3, and R8-2 lines and leads to expression of the DXR protein using the expression system of the poplar [Xu 2019]
Purification in Populus trichocarpa: recombinant His6-tagged enzyme from Escherichia coli strain BL21(DE3) by nickel affinity chromatography and dialysis [Xu 2019]
Names used in Populus trichocarpa: DXR [Xu 2019]; PtDXR [Xu 2019]

Protein in Oryza sativa Japonica Group: DXR (Q8W250) (single gene; cv. Ilmi) [You 2020]
Natural substrates and products in Oryza sativa Japonica Group: 1-deoxy-D-xylulose 5-phosphate + NADPH + H+ -> 2-C-methyl-D-erythritol 4-phosphate + NADP+ [You 2020]
Cofactors in Oryza sativa Japonica Group: NADP+ [You 2020]; NADPH [You 2020]
Function in Oryza sativa Japonica Group: evolution (phylogenetic analysis, rice DXR is encoded by the single copy gene OsDXR and phylogenetically categorized into plant DXR clade II, which includes the tree plants gingko, yew, and pine, and the Poaceae family plants sorghum (Sorghum bicolor), maize, foxtail millet, and barley (Hordeum vulgare). On the other hand, rice DXR is not categorized into clade I, which includes herbage plants) [You 2020]; malfunction (the overexpression of each OsDXS2 or OsDXR causes no positive effect on the accumulation of either carotenoids or chlorophylls in leaves and seeds, but overexpression of either OsDXS2 or OsDXR affects seed carotenoid metabolism, total carotenoid content is increased by 26% in the PGD1::OsDXS2 lines and decreased by 11% in the PGD1::OsDXR lines, overview. The endogenous expression of OsDXS1 and OsDXS2 increases up to 6.7fold and 4.0fold, respectively, following the overexpression of OsDXR, but the enhanced activity of OsDXS2 does not cause a significant increase in OsDXR expression, even though the expression of the OsPSY2 gene is significantly increased up to 5.7fold following the overexpression of OsDXS2) [You 2020]; metabolism (organ-specific differential roles of rice Deoxyxylulose 5-phosphate synthase (DXS) and deoxyxylulose 5-phosphate reductoisomerase (DXR), the first two enzymes of the methylerythritol 4-phosphate (MEP) pathway, in carotenoid metabolism in Oryza sativa leaves and seeds. DXS and DXR are the enzymes that catalyze the first two enzyme steps of the MEP pathway to supply the isoprene building-blocks of carotenoids. Enzyme OsDXS2 functions as a rate-limiting enzyme supplying IPP/DMAPPs to seed carotenoid metabolism, but OsDXR does not in either leaves or seeds. Carotenoid and MEP pathway regulation, overview) [You 2020]; physiological function (enzyme OsDXS2 functions as a rate-limiting enzyme supplying IPP/DMAPPs to seed carotenoid metabolism, but OsDXR does not in either leaves or seeds. DXR plays essential roles in the development and survival of plants. No positive effect of OsDXR on carotenoid and chlorophyll metabolism in rice leaves. OsDXR-mediated transcriptional alteration of intrinsic carotenogenetic genes in rice leaves and seeds, overview) [You 2020]
Localisation in Oryza sativa Japonica Group: chloroplast [You 2020]
Source tissue in Oryza sativa Japonica Group: floret [You 2020]; leaf (OsDXR is strongly expressed in the leaves of both developmental stages, high overall expression level in leaves) [You 2020]; enzyme expression analysis in in leaves and roots of the vegetative stage and in leaves, roots, florets, and seeds of the reproductive stage, expression patterns, overview [You 2020]; root [You 2020]; seed [You 2020]
Variants in Oryza sativa Japonica Group: expression profiles of carotenoid biosynthetic genes in leaves and seeds among three independent transgenic plants for each OsDXS2 and OsDXR construct relative to non-transgenic (NT) and stPAC plants. The endogenous expression of OsDXS1 and OsDXS2 increases up to 6.7fold and 4.0fold, respectively, following the overexpression of OsDXR, but the enhanced activity of OsDXS2 does not cause a significant increase in OsDXR expression, even though the expression of the OsPSY2 gene is significantly increased up to 5.7fold following the overexpression of OsDXS2 [You 2020]
Subunits in Oryza sativa Japonica Group: OsDXR has three highly conserved domains, including a proline-rich domain, two NADPH binding sites, and two substrate-binding sites [You 2020]
Cloning in Oryza sativa Japonica Group: gene DXR, phylogenetic analysis and tree, recombinant overexpression of DXR in Oryza sativa leaves and seeds, quantitative real-time PCR enzyme expression analysis [You 2020]
Names used in Oryza sativa Japonica Group: deoxyxylulose 5-phosphate reductoisomerase [You 2020]; DXP reductoisomerase [You 2020]; DXR [You 2020]; Os01g01710 [You 2020]; OsDXR [You 2020]

Protein in Centella asiatica: A0A0A6Z621 [Sharma 2021]
Natural substrates and products in Centella asiatica: 1-deoxy-D-xylulose 5-phosphate + NADPH + H+ -> 2-C-methyl-D-erythritol 4-phosphate + NADP+ [Sharma 2021]
Cofactors in Centella asiatica: cofactor docking study with DXR, presence of conserved NADPH-binding motif (GSTGSIGT and LAAGSNV) in N-terminal end of the CaDXR protein sequence [Sharma 2021]; NADP+ [Sharma 2021]; NADPH [Sharma 2021]
Function in Centella asiatica: metabolism (the 1-deoxy-D-xylulose-5-phosphate reductoisomerase (DXR) is the rate-limiting enzyme in the methylerythritol 4-phosphate pathway (MEP) via conversion of 1-deoxy-D-xylulose-5-phosphate (DXP) into MEP) [Sharma 2021]; enzyme CaDXR contains three conserved domain, namely NADPH (GSTGSIGT and LAAGSNV), substrate binding (LPADSEHSAI and NKGLEVIEAHY) and Cys-Ser-(Ala/Met/Val/Thr) cleavage-site domains. Three-dimensional molecular modeling and model validation, and molecular dynamics simulation of modeled DXR, overview [Sharma 2021]; physiological function (the 1-deoxy-D-xylulose-5-phosphate reductoisomerase (DXR), an NADPH-dependent reductase, plays a pivotal role in the methylerythritol 4-phosphate pathway (MEP), in the conversion of 1-deoxy-D-xylulose-5-phosphate (DXP) into MEP. Structure-function analysis of DXR and regulatory mechanism, molecular dynamics simulations, overview) [Sharma 2021]
Localisation in Centella asiatica: chloroplast (the enzyme sequence contains a conserved transit peptide for plastid motif Cys-Ser-(Ala/Met/Val/Thr)) [Sharma 2021]; Centella DXR transcript is localized in chloroplasts and other plastids [Sharma 2021]
Source tissue in Centella asiatica: leaf [Sharma 2021]; CaDXR is differentially expressed in different tissues with maximal expression in the node and lowest in the roots, Centella DXR transcript is expressed in vegetative tissues [Sharma 2021]; node (high expression level) [Sharma 2021]; root (low expression level) [Sharma 2021]; stem [Sharma 2021]
Subunits in Centella asiatica: x * 51500, SDS-PAGE [Sharma 2021]; enzyme CaDXR contains three conserved domain, namely NADPH (GSTGSIGT and LAAGSNV), substrate binding (LPADSEHSAI and NKGLEVIEAHY) and Cys-Ser-(Ala/Met/Val/Thr) cleavage-site domains. CaDXR is a basically alpha-helical protein which contains 21 alpha-helixes, 11 beta-sheets, and one hairpin structure [Sharma 2021]
pI in Centella asiatica: 6.33 (isoelectric focusing) [Sharma 2021]
Cloning in Centella asiatica: gene DXR, sequence comparisons and phylogenetic analysis and tree, semi-quantitative RT-PCR and quantitative real-time PCR expression analysis, recombinant expression [Sharma 2021]
Names used in Centella asiatica: CaDXR [Sharma 2021]; DXR [Sharma 2021]

Protein in Zymomonas mobilis: studied in [Grolle 2000, Ricagno 2004]
Natural substrates and products in Zymomonas mobilis: 1-deoxy-D-xylulose 5-phosphate + NADPH + H+ => 2-C-methyl-D-erythritol 4-phosphate + NADP+ [Grolle 2000]
Cofactors in Zymomonas mobilis: NADP+ [Grolle 2000]
Metals and ions in Zymomonas mobilis: divalent cations required for acitvity, activity decreases in the following order: Co2+, Mn2+, Mg2+, Ba2+, Ca2+, Cu2+ [Grolle 2000]
Inhibitors (-) in Zymomonas mobilis: EDTA [Grolle 2000]; Fe2+ [Grolle 2000]; fosmidomycin [Grolle 2000]; Ni2+ [Grolle 2000]; Zn2+ [Grolle 2000]
KM in Zymomonas mobilis: 0.3 mM for 1-deoxy-D-xylulose 5-phosphate [Grolle 2000]
Specific activity in Zymomonas mobilis: 19.5 µmol/min/mg [Grolle 2000]
Subunits in Zymomonas mobilis: dimer (2 * 39000, SDS-PAGE) [Grolle 2000]; dimer (crystallization data) [Ricagno 2004]
Molecular weight in Zymomonas mobilis: 39000 Da (2 * 39000, SDS-PAGE) [Grolle 2000]; 108000 Da (gel filtration) [Grolle 2000]
pH optimum in Zymomonas mobilis: 7-8 [Grolle 2000]
Crystal structure in Zymomonas mobilis: apo-form and binary complex with NADPH [Ricagno 2004]
Cloning in Zymomonas mobilis: overexpression in Escherichia coli [Grolle 2000]
Purification in Zymomonas mobilis: of recombinant protein [Grolle 2000]

Protein in Francisella tularensis: studied in [Jawaid 2009]
Substrates and products in Francisella tularensis: 1-deoxy-D-xylulose 5-phosphate + NADPH + H+ -> 2-C-methyl-D-erythritol 4-phosphate + NADP+ [Jawaid 2009]
Inhibitors (-) in Francisella tularensis: fosmidomycin [Jawaid 2009]
Ki in Francisella tularensis: 0.0000989 mM for fosmidomycin (pH 7.8, 22°C) [Jawaid 2009]
IC50 in Francisella tularensis: 0.000247 mM for fosmidomycin (pH 7.8, 22°C) [Jawaid 2009]
KM in Francisella tularensis: 0.0133 mM for NADPH (pH 7.8, 22°C) [Jawaid 2009]; 0.1037 mM for 1-deoxy-D-xylulose 5-phosphate (pH 7.8, 22°C) [Jawaid 2009]
kcat in Francisella tularensis: 1.3 s-1 for NADPH (pH 7.8, 22°C) [Jawaid 2009]; 2 s-1 for 1-deoxy-D-xylulose 5-phosphate (pH 7.8, 22°C) [Jawaid 2009]
kcat/KM in Francisella tularensis: 20 mM-1 s-1 for 1-deoxy-D-xylulose 5-phosphate (pH 7.8, 22°C) [Jawaid 2009]
Post-translational modification in Francisella tularensis: phosphoprotein (residue S177 is the site of phosphorylation) [Jawaid 2009]
Variants in Francisella tularensis: S177D (inactive) [Jawaid 2009]; S177E (inactive) [Jawaid 2009]
Subunits in Francisella tularensis: dimer (2 * 42700, calculated) [Jawaid 2009]
Molecular weight in Francisella tularensis: 42700 Da (2 * 42700, calculated) [Jawaid 2009]; 94000 Da (gel filtration) [Jawaid 2009]
Crystal structure in Francisella tularensis: homology modeling based on the Escherichia coli homolog [Jawaid 2009]
Cloning in Francisella tularensis: expression in Escherichia coli [Jawaid 2009]
Purification in Francisella tularensis: recombinant protein [Jawaid 2009]

Protein in Vibrio vulnificus: dxr (Q8DBF5) [Ussin 2018]
Natural substrates and products in Vibrio vulnificus: 1-deoxy-D-xylulose 5-phosphate + NADPH + H+ -> 2-C-methyl-D-erythritol 4-phosphate + NADP+ [Ussin 2018]
Substrates and products in Vibrio vulnificus: 1-deoxy-D-xylulose 5-phosphate + NADPH + H+ -> 2-C-methyl-D-erythritol 4-phosphate + NADP+ (i.e. DXP) [Ussin 2018]; VvDxr residues S186, H209, S222, N227 and K228 may participate in binding of the DXP substrate's phosphate moiety. These residues are conserved. H209 is a part of a flexible loop (209-HPXWXMG-115) that closes on the active site upon substrate binding. While H209 interacts with the phosphate group, W211 and M213 shield the remaining part of Dxp from solvent [Ussin 2018]
Cofactors in Vibrio vulnificus: NADP+ [Ussin 2018]; NADPH [Ussin 2018]
Metals and ions in Vibrio vulnificus: Mg2+ (activates) [Ussin 2018]; Mn2+ (activates) [Ussin 2018]; Dxrs require a divalent metal for their activity. The enzymes may use Mg2+ or Mn2+ cations. The enzyme forms a dimeric assembly and contains a metal ion in the active site. The residues coordinating the metal are parts of two highly conserved protein fragments: 148-PVDSEHXA-155 and 227-NKGLEXIE-234. The first of these fragments is bridging the N- and C-terminal domains. Residues E152 and E231 are the major residues involved in metal binding, and in three crystal structure cases they are the only amino acids involved in interactions with the metal. In the fourth case the metal ion is coordinated by D150, E152 and E231 (PDB ID 5KRR, chain B) [Ussin 2018]
Inhibitors (-) in Vibrio vulnificus: fosmidomycin [Ussin 2018]
Function in Vibrio vulnificus: metabolism (the enzyme is involved in the 2-methyl-D-erythritol-4-phosphate (MEP) terpenoid biosynthetic pathway catalyzing the second step, pathway overview) [Ussin 2018]; enzyme active site structure analysis [Ussin 2018]
Subunits in Vibrio vulnificus: homodimer [Ussin 2018]
Crystal structure in Vibrio vulnificus: purified recombinant enzyme in apoform, or in complex with inhibitors fosmidomycin or FR900098 and Mn2+, or in complex with arginine, or in phosphate-free condition, hanging and sitting drop vapor diffusion methods, mixing of 12 mg/ml protein in 10 mM Tris-HCl, pH 7.4, and 150 mM NaCl, at 25°C, with reservoir solution of different compositions, crystallization conditions, overview, X-ray diffraction structure determination and analysis, molecular replacement using the Escherichia coli Dxr enzyme structure (PDB ID 1Q0L) as a starting model, modeling [Ussin 2018]
Cloning in Vibrio vulnificus: gene dxr, sequence comparisons, recombinant expression of N-terminally His6-tagged enzyme in Escherichia coli strain BL21(DE3) [Ussin 2018]
Purification in Vibrio vulnificus: recombinant N-terminally His6-tagged enzyme from Escherichia coli strain BL21(DE3) by nickel affinity chromatography, dialysis, and gel filtration, followed by tag cleavage through TEV protease, and another step of nickel affinity chromatography, and terminated by gel filtration [Ussin 2018]
Names used in Vibrio vulnificus: 1-deoxy-D-xylulose 5-phosphate reductoisomerase [Ussin 2018]; DXR [Ussin 2018]; VvDxr [Ussin 2018]

Protein in Wurfbainia villosa: DXR (C6G1Y8) (from medicinal garden of Guangzhou University of Chinese Medicine, China) [Yang 2012]
Natural substrates and products in Wurfbainia villosa: 1-deoxy-D-xylulose 5-phosphate + NADPH + H+ -> 2-C-methyl-D-erythritol 4-phosphate + NADP+ [Yang 2012]
Cofactors in Wurfbainia villosa: NADPH (the NADPH-binding domains are critical to the catalytic activity of DXR. Two highly conserved NADPH-binding domains, GSTGSIGT and LAAGSNV, locate in the N-terminal region of AvDXR) [Yang 2012]
Metals and ions in Wurfbainia villosa: Mg2+ (required) [Yang 2012]
Function in Wurfbainia villosa: metabolism (the enzyme catalyzes the second regulation step in the 2-C-methyl-D-erythritol 4-phosphate pathway and the the first committed step of the 2-C-methyl-D-erythritol 4-phosphate pathway for isoprenoid biosynthesis) [Yang 2012]; two substrate-binding domains, LPADSEHSAI and NKGLEVIEAHY, locate in its mid-region of the enzyme molecule, which is highly homologous to DXRs from other plants and similar to the DXR from Escherichia coli [Yang 2012]
Localisation in Wurfbainia villosa: chloroplast (a putative chloroplast transit peptide with a conserved cleavage site of CS-M motif is located at the N-terminus of AvDXR) [Yang 2012]
Source tissue in Wurfbainia villosa: fruit (higher enzyme level) [Yang 2012]; leaf [Yang 2012]; semi-quantitative RT-PCR expression pattern analysis [Yang 2012]; pericarp [Yang 2012]; root [Yang 2012]; seedling [Yang 2012]; stem [Yang 2012]
pH optimum in Wurfbainia villosa: 7.5 (assay at) [Yang 2012]
Cloning in Wurfbainia villosa: DNA and amino acid sequence determination and analysis, semi-quantitative RT-PCR expression pattern analysis, functional recombinant expression under the control of CaMV 35S promoter in Nicotiana tabacum cv. Zhongyan 90 via Agrobacterium-mediated transformation Overexpression of AvDXR in tobacco increases DXRactivity, photosynthetic pigment content and volatile isoprenoid components [Yang 2012]
Names used in Wurfbainia villosa: 1-deoxy-D-xylulose-5-phosphate reductoisomerase [Yang 2012]; DXR [Yang 2012]

Protein in Salvia miltiorrhiza: A0A1F2 [Wu 2008]; B7UCR9 [Yan 2009]
Substrates and products in Salvia miltiorrhiza: DXR can accelerate the biosynthesis of lycopene. DXR is an effective regulatory site for the synthesis and accumulation of diterpenoid compounds such as tanshinone [Yan 2009]
Activators (+) in Salvia miltiorrhiza: salicylic acid (strongly induces DXR in leaves, reaches the highest level after 48 h of the treatment, and gradually decreases after. Is induced by salicylic acid at least at transcriptional level) [Yan 2009]
Inhibitors (-) in Salvia miltiorrhiza: methyl jasmonate [Yan 2009]
Source tissue in Salvia miltiorrhiza: root (cultured hairy root. Transcription level is up-regulated after exposure to hyperosmotic stress and a yeast elicitor) [Wu 2008]; leaf (strongly expressed) [Yan 2009]; root [Yan 2009]; stem [Yan 2009]
Post-translational modification in Salvia miltiorrhiza: proteolytic modification (sequence contains a N-terminal plastid transit peptide and a conserved Pro-rich region. The processing site is predicted at the N-terminus of a conserved Cys-Ser-X motif) [Wu 2008]
Variants in Salvia miltiorrhiza: gene complements Escherichia coli mutant deficient of 1-deoxy-D-xylulose 5-phosphate reductoisomerase [Wu 2008]
Subunits in Salvia miltiorrhiza: X * 51600, calculated [Wu 2008]
Molecular weight in Salvia miltiorrhiza: 51600 Da (X * 51600, calculated) [Wu 2008]
Cloning in Salvia miltiorrhiza: expression in Escherichia coli [Wu 2008]; into pMD-18T vector and transformed into Escherichia coli DH5alpha. Coding region of DXR cloned into vector pTrc, vectors pTrc-SmDXR and pAC-LYC cotransformed into the Escherichia coli DH5alpha [Yan 2009]
Names used in Salvia miltiorrhiza: DXP reductoisomerase [Yan 2009]; DXR [Yan 2009]

Protein in Pinus densiflora: DXR (B9U4U7) [Kim 2009]
Substrates and products in Pinus densiflora: DXR is involved in the 2-C-methyl-D-erythritol 4-phosphate pathway [Kim 2009]
Function in Pinus densiflora: physiological function (involved in the 2-C-methyl-D-erythritol 4-phosphate pathway) [Kim 2009]
Expression in Pinus densiflora: up-regulated (increase of transcript levels after treatment of trees with 1 mM methyl jasmonate, increase of transcript levels one day after mechanical wounding) [Kim 2009]
Localisation in Pinus densiflora: chloroplast [Kim 2009]
Source tissue in Pinus densiflora: bark [Kim 2009]; needle [Kim 2009]; shoot [Kim 2009]; stem (DXR is most actively transcribed in the stem wood) [Kim 2009]; xylem [Kim 2009]
Cloning in Pinus densiflora: rapid amplification of cDNA ends [Kim 2009]; transfection to Arabidopsis thaliana, expression in Escherichia coli mutants [Kim 2009]
Names used in Pinus densiflora: 1-deoxy-D-xylulose 5-phosphate reductoisomerase [Kim 2009]; DXR [Kim 2009]; PdDXR [Kim 2009]

Protein in Croton stellatopilosus: A4L795 [Wungsintaweekul 2008]; studied in [Sitthithaworn 2010]
Function in Croton stellatopilosus: physiological function (influence on plaunotol biosynthesis) [Sitthithaworn 2010]
Expression in Croton stellatopilosus: down-regulated (decreasing transcript levels in leafs fully expanded, low expression level in nonphotosynthetic tissues like root) [Sitthithaworn 2010]; up-regulated (high transcript levels in the shoot, increasing transcript levels during leaf development, highest expression in young leaves prior to full) [Sitthithaworn 2010]
Source tissue in Croton stellatopilosus: leaf (high level of mRNA expression for 1-deoxy-D-xylulose 5-phosphate synthase and 2C-methyl-D-erythritol 4-phosphate synthase in leaf and twig) [Wungsintaweekul 2008]; no expression of enzyme or 2C-methyl-D-erythritol 4-phosphate synthase in root [Wungsintaweekul 2008]; twig (high level of mRNA expression for 1-deoxy-D-xylulose 5-phosphate synthase and 2C-methyl-D-erythritol 4-phosphate synthase in leaf and twig) [Wungsintaweekul 2008]; leaf [Sitthithaworn 2010]; root [Sitthithaworn 2010]; shoot [Sitthithaworn 2010]
Names used in Croton stellatopilosus: 2C-methyl-D-erythritol 4-phosphate synthase [Sitthithaworn 2010]; meps [Sitthithaworn 2010]

Protein in synthetic construct: studied in [Munos 2008, Munos 2009]
Substrates and products in synthetic construct: mono-((2S,3S)-3-fluoromethyl-2,4-dihydroxy-3-methyl-butyl) ester is not a substrate for DXR [Munos 2008]; 1-deoxy-D-xylulose 5-phosphate + NADPH -> ? + NADP+ [Munos 2009]; 1-deoxy-D-xylulose 5-phosphate + NADPH + H+ -> 2-C-methyl-D-erythritol 4-phosphate + NADP+ [Munos 2009]; a retroaldol/aldol mechanism for the DXR catalyzed rearrangement of 1-deoxy-D-xylulose 5-phosphate to 2-C-methyl-D-erythritol 4-phosphate. DXR first cleaves the C3-C4 bond of 1-deoxy-D-xylulose 5-phosphate in a retroaldol manner to generate a three-carbon and a two-carbon phosphate bimolecular intermediate. These two species are then reunited by an aldol reaction to form a new C-C bond, yielding the same aldehyde intermediate methylerythrose phosphate. Subsequent reduction of methylerythrose phosphate by NADPH affords 2-C-methyl-D-erythritol 4-phosphate [Munos 2009]
Cofactors in synthetic construct: NADPH (dependent on) [Munos 2009]
Inhibitors (-) in synthetic construct: phosphate mono-((2S,3S)-3-fluoromethyl-2,4-dihydroxy-3-methyl-butyl) ester (is a weak competitive inhibitor of DXR, most likely due to the steric hindrance caused by the substitution of a fluoromethylgroup for a hydroxyl group. Is not an irreversible inactivator (suicide inhibitor) for DXR, fails to act as a mechanism-based inactivator if the retroaldol/aldol mechanism is operative) [Munos 2008]
kcat in synthetic construct: 13.2 s-1 for 1-deoxy-D-xylulose 5-phosphate [Munos 2009]; 13.7 s-1 for 1-deoxy-D-xylulose 5-phosphate [Munos 2009]; 16.1 s-1 for 1-deoxy-D-xylulose 5-phosphate [Munos 2009]
Names used in synthetic construct: DXP reductoisomerase [Munos 2008, Munos 2009]; DXR [Munos 2008, Munos 2009]; MEP synthase [Munos 2009]

Protein in Dioscorea zingiberensis: A0A1P8JPV2 [Cheng 2019]
Natural substrates and products in Dioscorea zingiberensis: 1-deoxy-D-xylulose 5-phosphate + NADPH + H+ -> 2-C-methyl-D-erythritol 4-phosphate + NADP+ [Cheng 2019]
Cofactors in Dioscorea zingiberensis: NADP+ [Cheng 2019]; NADPH [Cheng 2019]
Function in Dioscorea zingiberensis: evolution (Dioscorea zingiberensis DzDXR is highly homologous to other plant DXRs, especially to those in monocotyledons) [Cheng 2019]; metabolism (1-deoxy-D-xylulose 5-phosphate-reductoisomerase (DXR,) is the key enzyme in the plastidic 2-C-methyl-D-erythritol 4-phosphate (MEP) pathway. In contrast to the DzDXR transcription, diosgenin is present predominantly in tubers and in minute quantities in leaves. Because diosgenin is very likely formed mainly in the cytosol of mature leaf cells of Dioscorea zingiberensis and the plastidic IPP and DMAPP produced by the MEP pathway can be transported into the cytosol, the consistently high expression of DzDXR detected in mature leaf of Dioscorea zingiberensis implies that the MEP pathway might play a significant role in diosgenin biosynthesis) [Cheng 2019]
Localisation in Dioscorea zingiberensis: chloroplast (the sequence of DzDXR has a putative plastid transit peptide at the N-terminal region) [Cheng 2019]
Source tissue in Dioscorea zingiberensis: leaf (young and mature) [Cheng 2019]; during the growth period of Dioscorea zingiberensis, the expression of DzDXR is significantly high in leaves and very low in tubers, and the highest expression is observed in mature leaves in summer, quantitative real-time PCR enzyme expression analysis [Cheng 2019]; tuber (young and old) [Cheng 2019]
Cloning in Dioscorea zingiberensis: gene dxr, DNA and amino acid sequence determination and analysis, sequence comparisons with other plant enzymes, quantitative real-time PCR enzyme expression analysis [Cheng 2019]
Names used in Dioscorea zingiberensis: DXR [Cheng 2019]; DzDXR [Cheng 2019]

References:
[Grolle 2000] Grolle, S.; Bringer-Meyer, S.; Sahm, H. Isolation of the dxr gene of Zymomonas mobilis and characterization of the 1-deoxy-D-xylulose 5-phosphate reductoisomerase (2000), FEMS Microbiol. Lett., 191, 131-137.
[Ricagno 2004] Ricagno, S.; Grolle, S.; Bringer-Meyer, S.; Sahm, H.; Lindqvist, Y.; Schneider, G. Crystal structure of 1-deoxy-D-xylulose-5-phosphate reductoisomerase from Zymomonas mobilis at 1.9-A resolution (2004), Biochim. Biophys. Acta, 1698, 37-44.
[Wungsintaweekul 2008] Wungsintaweekul, J.; Sirisuntipong, T.; Kongduang, D.; Losuphanporn, T.; Ounaroon, A.; Tansakul, P.; De-Eknamkul, W. Transcription profiles analysis of genes encoding 1-deoxy-D-xylulose 5-phosphate synthase and 2C-methyl-D-erythritol 4-phosphate synthase in plaunotol biosynthesis from Croton stellatopilosus (2008), Biol. Pharm. Bull., 31, 852-856.
[Wu 2008] Wu, S.J.; Shi, M.; Wu, J.Y. Cloning and characterization of 1-deoxy-D-xylulose 5-phosphate reductoisomerase gene for diterpenoid tanshinone biosynthesis in Salvia miltiorrhiza hairy roots (2008), Biotechnol. Appl. Biochem., 52(Pt1), 89-95.
[Yan 2009] Yan, X.; Zhang, L.; Wang, J.; Liao, P.; Zhang, Y.; Zhang, R.; Kai, G. Molecular characterization and expression of 1-deoxy-D-xylulose 5-phosphate reductoisomerase (DXR) gene from Salvia miltiorrhiza (2009), Acta Physiol. Plant., 31, 1015-1022.
[Munos 2008] Munos, J.; Pu, X.; Liu, H. Synthesis and analysis of a fluorinated product analogue as an inhibitor for 1-deoxy-D-xylulose 5-phosphate reductoisomerase (2008), Bioorg. Med. Chem. Lett., 18, 3090-3094.
[Munos 2009] Munos, J.W.; Pu, X.; Mansoorabadi, S.O.; Kim, H.J.; Liu, H.W. A secondary kinetic isotope effect study of the 1-deoxy-D-xylulose-5-phosphate reductoisomerase-catalyzed reaction: evidence for a retroaldol-aldol rearrangement (2009), J. Am. Chem. Soc., 131, 2048-2049.
[Kim 2009] Kim, Y.B.; Kim, S.M.; Kang, M.K.; Kuzuyama, T.; Lee, J.K.; Park, S.C.; Shin, S.C.; Kim, S.U. Regulation of resin acid synthesis in Pinus densiflora by differential transcription of genes encoding multiple 1-deoxy-D-xylulose 5-phosphate synthase and 1-hydroxy-2-methyl-2-(E)-butenyl 4-diphosphate reductase genes (2009), Tree Physiol., 29, 737-749.
[Sitthithaworn 2010] Sitthithaworn, W.; Wungsintaweekul, J.; Sirisuntipong, T.; Charoonratana, T.; Ebizuka, Y.; De-Eknamkul, W. Cloning and expression of 1-deoxy-d-xylulose 5-phosphate synthase cDNA from Croton stellatopilosus and expression of 2C-methyl-d-erythritol 4-phosphate synthase and geranylgeranyl diphosphate synthase, key enzymes of plaunotol biosynthesis (2010), J. Plant Physiol., 167, 292-300.
[Jawaid 2009] Jawaid, S.; Seidle, H.; Zhou, W.; Abdirahman, H.; Abadeer, M.; Hix, J.H.; van Hoek, M.L.; Couch, R.D. Kinetic characterization and phosphoregulation of the Francisella tularensis 1-deoxy-D-xylulose 5-phosphate reductoisomerase (MEP synthase) (2009), PLoS ONE, 4, e8288.
[Yang 2012] Yang, J.; Adhikari, M.; Liu, H.; Xu, H.; He, G.; Zhan, R.; Wei, J.; Chen, W. Characterization and functional analysis of the genes encoding 1-deoxy-D-xylulose-5-phosphate reductoisomerase and 1-deoxy-D-xylulose-5-phosphate synthase, the two enzymes in the MEP pathway, from Amomum villosum Lour (2012), Mol. Biol. Rep., 39, 8287-8296.
[Sharma 2021] Sharma, R.; Devi, K.; Modi, M.K.; Sen, P. In silico characterization and differential expression analysis of 1-deoxy-D-xylulose-5-phosphate reductoisomerase (DXR) of Centella asiatica (2021), 3 Biotech, 11, 184 .
[Ussin 2018] Ussin, N.K.; Bagnell, A.M.; Offermann, L.R.; Abdulsalam, R.; Perdue, M.L.; Magee, P.; Chruszcz, M. Structural characterization of 1-deoxy-D-xylulose 5-phosphate reductoisomerase from Vibrio vulnificus (2018), Biochim. Biophys. Acta, 1866, 1209-1215 .
[Cheng 2019] Cheng, Z.; Wang, R.; Shen, J.; Yang, Z.; Chen, Y. Cloning, characterization, and expression of 1-deoxy-D-xylulose-5-phosphate reductoisomerase gene from Dioscorea zingiberensis (2019), Biol. Plant., 63, 262-267 .
[You 2020] You, M.K.; Lee, Y.J.; Kim, J.K.; Baek, S.A.; Jeon, Y.A.; Lim, S.H.; Ha, S.H. The organ-specific differential roles of rice DXS and DXR, the first two enzymes of the MEP pathway, in carotenoid metabolism in Oryza sativa leaves and seeds (2020), BMC Plant Biol., 20, 167 .
[Xu 2019] Xu, C.; Wei, H.; Movahedi, A.; Sun, W.; Ma, X.; Li, D.; Yin, T.; Zhuge, Q. Evaluation, characterization, expression profiling, and functional analysis of DXS and DXR genes of Populus trichocarpa (2019), Plant Physiol. Biochem., 142, 94-105 .